Automatic matches of the figure's words to Homo sapiens gene names (unchecked): SOST, TWSG1, TNF, PTH, HTR2B, GRB2, RUNX2, MGP

Caption: Diabetes mellitus induced regulation of osteoblast. Duringhealthy condition bone morphogenetic protein (BMP), transforming growth factor β (TGF-β), Wnt, insulin and neurotransmitter signaling are mandatory to the osteoblast for its normal functioning and survival. Binding of BMP with its receptor (BMPR) activates the corresponding gene through (a) Smad depended pathway: which requires the SMADs protein (SMAD 1/5/8) or (b) non smad depended pathway: in which activates RUNX2 or AP-1 through MAPK-ERK mediated pathway. Wnt-Frizzled pathway positively regulates gene expression through β-catenin or RUNX2 mediated pathway and Calcium accumulation through PKC mediated pathway. TGF-β is also a positive regulator of osteoblast function and exerts its effect on the respective gene through SMAD 2/3 depended pathway or MAPK-ERK mediated pathway. Peripheral nerve exposure to the osteoblast signals through the adrenergic receptor 2 β (Adrβ2) or 5HTR induced pathway. Binding of neurotransmitters on the Adrβ2 or 5HTR receptor activates ERK or CREB to induce the expression of osteoblastic gene. Insulin is a beneficial factor of bone formation and it exerts its effect through GRB2-ERK mediated pathway. During diabetes mellitus (DM), hyperglycemia may induce the expression of several BMP inhibitors including MGP, Noggin, Sost, Gremlin, TWSG1 as well as several Wnt inhibitors including DKK-1, Sost. DM also induces the production of different proinflammatory cytokines including interleukin 6 (IL-6), IL-1, AT-2 and TNF which negatively regulates osteoblast functioning. Binding of IL-6 with its receptor IL-6 receptor (IL6R) sequesters ERK pathway as well as induce the gene to transcribe several inhibitors including MGP, OPG OSX. DM induced DN limits the nerve signaling through damaging the peripheral nerves. TNF binding with TNFR induce SMURF1/2 and thereby inhibit the transcription process. DM also reduces the production of vitamin D which in turn induces the secretion of parathyroid hormone (PTH). PTH binding with PTH receptor (PTHR) inhibits TGF-β signaling through inhibiting TGFβ receptor (TGFβR) although PTHR activates β-Cat and ERK pathways. DM induced IR (type-2DM) or insulin deficiency (Type-1DM) also limits insulin mediated bone formation. TNT: Neurotransmitter; HTR2β: 5-hydroxytryptamine receptor 2 β; I: Insulin; IR: Insulin receptor; LRP: Low density lipoprotein receptor related protein; FZD: Frizzled; TNF: Tumor necrosis factor; TNFR: TNF receptor; JAK: Janus kinase; STAT: Signal transducers and activators of transcription; AP-1: Activator protein 1; ERK: Extracellular signal regulated kinase; MAPK: Mitogen activated protein kinase; RUNX2: Runt related transcription factor 2; PKA: Protein kinase A; PKA: Protein kinase C; β-cat: β catenin; GSK3b: Glycogen synthase kinase 3b; SMURF: SMAD ubiquitylation regulatory factor; MGP: Matrix gla protein; OC: Osteocalcin; OSX: Osterix; OPG: Osteoprotegerin; DKK-1: Dickkopf related protein 1; Sost: Sclerostin; TWSG1: Twisted gremlin; Ang-II: Angiotensin-II; AGE: Advance glycation end product; GRB2: Growth factor receptor bound protein.
Paper: Biomolecular basis of the role of diabetes mellitus in osteoporosis and bone fractures. Bipradas Roy. World J Diabetes. 2013 Aug 15;4(4):101-113. PMC3746082, Figure 1
Pathway figure: Diabetes mellitus induced regulation of osteoblast
